Drug group: Cilazapril
KEGG drug group DG00340

## Class
- Cardiovascular agent
- DG01925  Renin-angiotensin system inhibitor
- DG01501  Angiotensin-converting enzyme inhibitor
- DG03231  Antihypertensive
- DG01501  Angiotensin-converting enzyme inhibitor

## Members
- D07699  Cilazapril (INN)
- D01069  Cilazapril (USAN); Cilazapril hydrate (JP19)

## Comment
- ATC code: C09AA08
